IFNG: innate immunity interactions
Curated in InnateDB. Organism: Homo sapiens.

- GATA3 physically associates with the IFNG locus (physical association; IFNG DNA). chromatin immunoprecipitation assay, T-helper 1 cell, peripheral blood, PMID 23232398
- GATA3 physically associates with the IFNG locus (physical association; IFNG DNA). chromatin immunoprecipitation assay, T-helper 2 cell, peripheral blood, PMID 23232398
- NFKBIZ physically associates with IFNG promoter (physical association; IFNG DNA). chromatin immunoprecipitation assay, natural killer cell, peripheral blood mononuclear cell, PMID 21224476
- PHF11 physically associates with IFNG promoter (physical association; IFNG DNA). chromatin immunoprecipitation assay, T cell, T-lymphocyte cell line, PMID 20421878